Glyoxylate cycle in Mycobacteroides abscessus (strain ATCC 19977 / DSM 44196 / CCUG 20993 / CIP 104536 / JCM 13569 / NCTC 13031 / TMC 1543 / L948) (Mycobacterium abscessus)

Class: Carbohydrate metabolism

Sub-pathway: (S)-malate from isocitrate
Step 2 of 2: Malate synthase G, gene glcB (MAB_2409c), UniProt B1MB69, EC 2.3.3.9
  glyoxylate + acetyl-CoA + H2O = (S)-malate + CoA + H(+) [RHEA:18181]
  Cofactors: Mg(2+)
  Location: Cytoplasm
  Function: Involved in the glycolate utilization. Catalyzes the condensation and subsequent hydrolysis of acetyl-coenzyme A (acetyl-CoA) and glyoxylate to form malate and CoA.
  Evidence for the pathway: by sequence model
